Organism: Homo sapiens
Type: enzyme
EC: 1.11.1.24
Location: Cytoplasm; Melanosome
General function: Involved in antioxidant activity
Specific function: Involved in redox regulation of the cell. Reduces peroxides with reducing equivalents provided through the thioredoxin system but not from glutaredoxin. May play an important role in eliminating peroxides generated during metabolism. Might participate in the signaling cascades of growth factors and tumor necrosis factor-alpha by regulating the intracellular concentrations of H(2)O(2). Reduces an intramolecular disulfide bond in GDPD5 that gates the ability to GDPD5 to drive postmitotic motor neuron differentiation (By similarity).
Domains: 1-cysPrx_C (PF10417), AhpC-TSA (PF00578)

Reactions:
R'-SH+ROOH = R'-S-S-R'+Water + ROH (experimental data)

Associated metabolites:
Water

Pathways:
Peroxisome (map04146)

Gene Ontology:
Biological process: cell proliferation; removal of superoxide radicals; hydrogen peroxide catabolic process; skeletal system development; erythrocyte homeostasis; natural killer cell mediated cytotoxicity; regulation of NF-kappaB import into nucleus; regulation of stress-activated MAPK cascade
Cellular component: mitochondrion; nucleus; melanosome
Function: catalytic activity; oxidoreductase activity; antioxidant activity; oxidoreductase activity, acting on paired donors, with incorporation or reduction of molecular oxygen; peroxiredoxin activity
Molecular function: thioredoxin peroxidase activity
Process: cellular process; cellular homeostasis; cell redox homeostasis

References:
PMID 15489334, PMID 15592455, PMID 16710414, PMID 19608861, PMID 17081065, PMID 17287340, PMID 12059788, PMID 19054851, PMID 8496166, PMID 8026862, PMID 11986303, PMID 12161445, PMID 12853451, PMID 12714748

Protein: Peroxiredoxin-1 (gene PRDX1, UniProt Q06830, HMDBP02990, locus 1p34.1); also called NKEF-A, Natural killer cell-enhancing factor A, PAG, Proliferation-associated gene protein, Thioredoxin peroxidase 2, Thioredoxin-dependent peroxide reductase 2